Relations of Homo sapiens FOXO4 in PhosphoSitePlus, through Pathway Commons

FOXO4 has its phosphorylation controlled by AKT1 [PMID 10102273, 10217147, 10358075, 11313479, 11896584, 12857750 and 25 more]; CSNK1A1 [PMID 28945225]; MAPK8 [PMID 11689711, 15538382, 20959475, 21552520, 21983960, 23186163 and 2 more]; MAPK9 [PMID 11689711, 15538382, 20959475, 21983960, 23749302].
FOXO4 has its state changed by AKT1 [PMID 10102273, 10217147, 10358075, 11313479, 11896584, 12857750 and 26 more].